Phenanthrene (fungal 9S,10S) degradation pathway (EAWAG Biocatalysis/Biodegradation Database)

Polycyclic aromatic hydrocarbons (PAHs), such as phenanthrene are commonly found as pollutants in soils, estuarine waters and sediments, and other terrestrial and aquatic sites. Phenanthrene has been shown to be toxic to marine diatoms,gastropods, mussels, crustaceans, and fish.
Besides the bacterial metabolic pathways of phenanthrene , fungi can also metabolize phenanthrene. Nonligninolytic (i.e., high-N) cultures of Phanerochaete chrysosporium fit the typical eukaryotic pattern. They metabolize phenanthrene to trans-dihydrodiols and phenanthrene conjugates. Phenanthrene trans-9,10- and trans-3,4-dihydrodiols are formed by the successive activities of monooxygenases and epoxide hydrolases. The regiospecificity of P. chrysosporium differs from that of Cunninghamell elegans, which principally produces the trans-1,2- dihydrodiol with smaller amounts of the trans-3,4-dihydrodiol. There was no metabolism at 9, 10- positions ("K-region") of phenanthrene as evidenced by the failure to detect trans-9,10-dihydrodiols. The three phenanthrols were most likely produced either by dehydration of the trans-dihydrodiols or by rearrangement of the postulated arene oxides (reactions: A, B, J, K, C and D). Similarly, in Cunninghamell elegans, 1-phenanthrol was produced via dehydration of the corresponing trans-1,2-dihydrodiols (reaction I). The novel 9-phenanthryl-beta -D-glucopyranoside produced by P. chrysosporium differs from the 1-phenanthryl-beta- D-glucopyranoside produced by C. elegans. Those conjugates may be considered detoxification products of phenanthrene.
Unlike nonligninolytic Phanerochaete chrysosporium, ligninolytic Phanerochaete chrysosporium does not accumulate trans-dihydrodiols and phenanthrols (Hammel KE, et al., 1992). It gives 2,2'-diphenic acid (DPA) as a major fate of phenanthrene by 9,10-oxidation and ring cleavage (reactions E and F). These two reactions could involve multiple steps. However, no intermediates were reported so far. The oxidation of phenanthrene-9,10-quinone (PQ) to DPA involves both fungal and abiotic mechanisms, and is unaffected by the level of nitrogen added. Phenanthrene degradation by ligninolytic P. chrysosporium involves both ligninolytic and nonligninolytic enzymes and is not initiated by a classical microsomal cytochrome P-450. In reaction H, 2,2'-biphenyldimethanol occurred as a minor phenanthrene metabolite which was probably a reduction product of DPA. Both phenanthrene and PQ could be mineralized to similar extents by this kind of fungus. For reaction G, it is likely that some DPA formed from phenanthrene and PQ was further degraded, but it remains uncertain whether DPA is an obligatory intermediate in phenanthrene.
Metabolism of phenanthrene by Phanerochaete chrysosporium, A.quadruplicatum PR-6, and S. flavovirens all produce phenanthrene trans-9S,10S-dihydrodiol as the predominant metabolite. However, the cytochrome P-450 and epoxide hydrolase of P. ostreatus, C. elegans, and S. racemosum favor the stereoselective formation of phenanthrene trans-9R,10R-dihydrodiol.
Organisms known to start this pathway: Cunninghamella elegans; Phanerochaete chrysosporium ATCC 24725; Phanerochaete chrysosporium ATCC 34541.

Reactions in order from the starting compound:
1. Phenanthrene + O2 + NADH + H+ => Phenanthrene-1,2-oxide + H2O + NAD+; catalysed by phenanthrene 1,2-monooxygenase (EC 1.14.13.-); reference: Narro ML, Cerniglia CE, Van Baalen C, Gibson DT. Appl Environ Microbiol (1992) 58(4): 1351-9.
2. Phenanthrene + O2 + NADH + H+ => Phenanthrene-9,10-oxide (O1C2C1c1ccccc1-c1ccccc21) + H2O + NAD+; catalysed by phenanthrene 9,10-monooxygenase (EC 1.14.13.-); reference: Narro ML, Cerniglia CE, Van Baalen C, Gibson DT. Appl Environ Microbiol (1992) 58(4): 1351-9.
3. Phenanthrene + O2 + NADH + H+ => Phenanthrene-3,4-oxide (O1C2C=Cc3ccc4ccccc4c3C12) + H2O + NAD+; catalysed by phenanthrene 3,4-monooxygenase (EC 1.14.13.-); reference: Sutherland JB, Selby AL, Freeman JP, Evans FE, Cerniglia CE. Appl Environ Microbiol (1991) 57(11): 3310-6.
4. Phenanthrene => 9,10-Phenanthrenequinone (O=C1C(=O)c2ccccc2-c2ccccc12); catalysed by no enzyme named; rule bt0367: vic-unsubstituted Aromatic to vic-Dihydrodihydroxyaromatic; rule bt0002: secondary Alcohol to Ketone; rule bt0002: secondary Alcohol to Ketone; reference: Hammel KE, Gai WZ, Green B, Moen MA. Appl Environ Microbiol (1992) 58(6): 1832-8.
5. Phenanthrene-1,2-oxide + H2O => trans-1,2-Dihydrodiolphenanthrene (O[C@H]1C=Cc2c(ccc3ccccc23)[C@@H]1O); catalysed by phenanthrene-1,2-epoxide hydrolase (EC 3.3.2.-); rule bt0050: Epoxide to Glycol; reference: Cerniglia CE, Yang SK. Appl Environ Microbiol (1984) 47(1): 119-24.
6. Phenanthrene-9,10-oxide (O1C2C1c1ccccc1-c1ccccc21) + H2O => trans-9(S),10(S)-Dihydrodiolphenanthrene (O[C@@H]1[C@@H](O)c2ccccc2-c2ccccc12); catalysed by phenanthrene-9,10-epoxide hydrolase (9S,10S-forming) (EC 3.3.2.-); rule bt0050: Epoxide to Glycol; reference: Narro ML, Cerniglia CE, Van Baalen C, Gibson DT. Appl Environ Microbiol (1992) 58(4): 1351-9.
7. Phenanthrene-9,10-oxide (O1C2C1c1ccccc1-c1ccccc21) => 9-Phenanthrol (Oc1cc2ccccc2c2ccccc12); catalysed by no enzyme named; rule bt0257: Cyclic 1,2-epoxide to 1-Hydroxyaromatic; reference: Sutherland JB, Freeman JP, Selby AL, Fu PP, Miller DW, Cerniglia CE. Arch Microbiol (1990) 154(3): 260-6.
8. Phenanthrene-3,4-oxide (O1C2C=Cc3ccc4ccccc4c3C12) + H2O => trans-3,4-Dihydrodiolphenanthrene (O[C@H]1C=Cc2ccc3ccccc3c2[C@@H]1O); catalysed by phenanthrene-3,4-epoxide hydrolase (EC 3.3.2.-); rule bt0050: Epoxide to Glycol; reference: Sutherland JB, Selby AL, Freeman JP, Evans FE, Cerniglia CE. Appl Environ Microbiol (1991) 57(11): 3310-6.
9. Phenanthrene-3,4-oxide (O1C2C=Cc3ccc4ccccc4c3C12) => 3-Phenanthrol (Oc1ccc2ccc3ccccc3c2c1); catalysed by no enzyme named; rule bt0257: Cyclic 1,2-epoxide to 1-Hydroxyaromatic; reference: Sutherland JB, Selby AL, Freeman JP, Evans FE, Cerniglia CE. Appl Environ Microbiol (1991) 57(11): 3310-6.
10. Phenanthrene-3,4-oxide (O1C2C=Cc3ccc4ccccc4c3C12) => 4-Phenanthrol (Oc1cccc2ccc3ccccc3c12); catalysed by no enzyme named; rule bt0257: Cyclic 1,2-epoxide to 1-Hydroxyaromatic; reference: Sutherland JB, Selby AL, Freeman JP, Evans FE, Cerniglia CE. Appl Environ Microbiol (1991) 57(11): 3310-6.
11. 9,10-Phenanthrenequinone (O=C1C(=O)c2ccccc2-c2ccccc12) + H2O2 => 2,2'-Diphenate ([O-]C(=O)c1ccccc1-c1ccccc1C([O-])=O) + 2H+; catalysed by no enzyme named; reference: Hammel KE, Gai WZ, Green B, Moen MA. Appl Environ Microbiol (1992) 58(6): 1832-8.
12. trans-1,2-Dihydrodiolphenanthrene (O[C@H]1C=Cc2c(ccc3ccccc23)[C@@H]1O) => 1-Phenanthrol (Oc1cccc2c1ccc1ccccc21) + H2O; catalysed by no enzyme named; reference: Cerniglia CE, Campbell WL, Freeman JP, Evans FE. Appl Environ Microbiol (1989) 55(9): 2275-9.
13. trans-9(S),10(S)-Dihydrodiolphenanthrene (O[C@@H]1[C@@H](O)c2ccccc2-c2ccccc12) => 9-Phenanthrol (Oc1cc2ccccc2c2ccccc12) + H2O; catalysed by no enzyme named; reference: Sutherland JB, Freeman JP, Selby AL, Fu PP, Miller DW, Cerniglia CE. Arch Microbiol (1990) 154(3): 260-6.
14. 9-Phenanthrol (Oc1cc2ccccc2c2ccccc12) + glucose => 9-Phenanthryl-beta-D-glucopyranoside (OCC1OC(Oc2cc3ccccc3c3ccccc23)C(O)C(O)C1O) + H2O; catalysed by 9-phenanthrol glycosyltransferase (EC 2.4.1.-); reference: Sutherland JB, Selby AL, Freeman JP, Evans FE, Cerniglia CE. Appl Environ Microbiol (1991) 57(11): 3310-6.
15. trans-3,4-Dihydrodiolphenanthrene (O[C@H]1C=Cc2ccc3ccccc3c2[C@@H]1O) => 3-Phenanthrol (Oc1ccc2ccc3ccccc3c2c1) + H2O; catalysed by no enzyme named; reference: Sutherland JB, Selby AL, Freeman JP, Evans FE, Cerniglia CE. Appl Environ Microbiol (1991) 57(11): 3310-6.
16. trans-3,4-Dihydrodiolphenanthrene (O[C@H]1C=Cc2ccc3ccccc3c2[C@@H]1O) => 4-Phenanthrol (Oc1cccc2ccc3ccccc3c12) + H2O; catalysed by no enzyme named; reference: Sutherland JB, Selby AL, Freeman JP, Evans FE, Cerniglia CE. Appl Environ Microbiol (1991) 57(11): 3310-6.
17. 2,2'-Diphenate ([O-]C(=O)c1ccccc1-c1ccccc1C([O-])=O) => 2,2'-Biphenyldimethanol (OCc1ccccc1-c1ccccc1CO); catalysed by no enzyme named; reference: Hammel KE, Gai WZ, Green B, Moen MA. Appl Environ Microbiol (1992) 58(6): 1832-8.
18. 2,2'-Diphenate ([O-]C(=O)c1ccccc1-c1ccccc1C([O-])=O) => Carbon Dioxide (O=C=O); catalysed by no enzyme named; reference: Hammel KE, Gai WZ, Green B, Moen MA. Appl Environ Microbiol (1992) 58(6): 1832-8.
19. 1-Phenanthrol (Oc1cccc2c1ccc1ccccc21) + glucose => 1-Phenanthryl-beta-D-glucopyranoside (OCC1OC(Oc2cccc3c2ccc2ccccc32)C(O)C(O)C1O) + H2O; catalysed by 1-phenanthrol glycosyltransferase (EC 2.4.1.-); reference: Cerniglia CE, Campbell WL, Freeman JP, Evans FE. Appl Environ Microbiol (1989) 55(9): 2275-9.
Shares reactions with the pathways: Phenanthrene; Phenanthrene (fungal 9R,10R).

Text map:
               Phenanthrene                      Phenanthrene            Phenanthrene
              nonligninolytic                    ligninolytic           Cunninghamella
                 elegans
              chrysosporium                          |                       |
               ATCC 24725      from the              |                       |
                   |         Phenanthrene --+        |                       |
                   |            fungal      |        |                       |
                   |           (9R,10R)     |        v E                     |
                   |           Pathway      |        |                       |
         +---------+---------+              |        |               +-------+-------+
         |                   |              +---+    |               |               |
         |                   |              |   v    v               |               |                   from the
         | phenanthrene      | phenanthrene |9,10-Phenanthrene-      | phenanthrene  | phenanthrene    Phenanthrene
         | 3,4-              | 9,10-        |     quinone            | 3,4-          | 1,2-               fungal
         | monooxygenase     | monooxygenase|        |               | monooxygenase | monooxygenase     (9R,10R)
         |                   |              |        |               |               |  +--------------  Pathway
         v                   v              |        |               v               v  v
 +--[Phenanthrene-     [Phenanthrene- <-----+        | F       [Phenanthrene-  [Phenanthrene-          to the
 |   3,4-oxide]          9,10-oxide]        |        |       +-> 3,4-oxide]      1,2-oxide]  -----> Phenanthrene
 |     |      |              |              |        |       |       |               |              (bacterial)
 |     |      |              |              |        |       |       |               |                Pathway
 |     |      | phenanthrene-| phenanthrene-|        v       |       | phenanthrene- | phenanthrene
 |A    |B     | 3,4-epoxide  | 9,10-epoxide +> 2,2'-Diphenate|       | 3,4-epoxide   | 1,2-epoxide
 |     |      | hydrolase    | hydrolase    |        |       |       | hydrolase     | hydrolase
 |     |      v              |              |        |       |       v               |
 |     |      trans-         |              |        |       |     trans-            |
 |     | 3,4-Dihydrodiol-    v              |        |       | 3,4-Dihydrodiol-      v
 |     |   phenanthrene    trans-           |        |       +> phenanthrene       trans-
 |      \         ^   9,10-Dihydrodiol-     |        v       |                  1,2-Dihydrodiol-
 |       \        | +- phenanthrene         |        |       +---------+------>   phenanthrene
 |        \       | |       |               |    +---+-------+         |             |
 v         v      | |       |               | D  | G          |     from the         |
3-phen-  4-phen-  | |       |               |    v            |   Phenanthrene       |
anthrol  anthrol  | |       |               |   CO2           | H    fungal          | I
   ^        ^     | |       |               |                 |     (9R,10R)         |
   |  J     | K   | |       | C             |                 |     Pathway          |
   +--------+-----+ |       |               |                 v        |             v                to the
                  | |       |               |          2,2'-Biphenyl- -+---> [1-Phenanthrol] ---> Phenanthrene
                  | |       |               |            dimethanol                 |              (bacterial)
                  | |       |               |                                       |                Pathway
	          | |       |               |                                       |
                  | |       v               |                                       | 1-phenanthrol
                  | | 9-Phenanthrol <-------+-----------+                           | glycosyltransferase
                  | |  ^    |   |                       |                           |
                  | |  |    |   |                       v                           |
                  | |  |    |   |                    to the                         v
                  | |  |    |   +---------------> Phenanthrene                1-Phenanthryl-
     to the       | |  |    |                     (bacterial)            beta-D-glucopyranoside
  Phenanthrene <----+  |    | 9-phenanthrol         Pathway
  (bacterial)     |    |    | glycosyltransferase
    Pathway       |    |    |
            +-----+----+    |
            |               |
         from the           |
       Phenanthrene         v
          fungal     9-Phenanthryl-
         (9R,10R) beta-D-glucopyranoside
         Pathway